Caption: . Schematic diagram showing the proposed autophagic signaling pathways triggered by PP7 in HepG2 cells.
Paper: Polyphyllin VII Induces an Autophagic Cell Death by Activation of the JNK Pathway and Inhibition of PI3K/AKT/mTOR Pathway in HepG2 Cells. Chao Zhang, et al. PLoS One. 2016;11(1):e0147405. PMC4726701, F6
Pathway figure: Polyphyllin VII Induces an Autophagic Cell Death by Activation of the JNK Pathway and Inhibition of PI3K/AKT/mTOR Pathway in HepG2 Cells
